A compound

Properties:
Formula: C21H28FNO
Exact mass: 329.2155
Mol weight: 329.45

Classification:
Narcotics and psychotropics in Japan [br08308.html] > Narcotics by Cabinet Order Article 1 (163 substances)

This compound is [1-(5-Fluoropentyl)-1H-indol-3-yl](2,2,3,3-tetramethylcyclopropyl)methanone.
KEGG compound C22770
Also called: XLR-11; [1-(5-Fluoropentyl)-1H-indol-3-yl](2,2,3,3-tetramethylcyclopropan-1-yl)methanone

Cross-references:
CAS: 1364933-54-9
PubChem: 497620125
